Automatic matches of the figure's words to Homo sapiens gene names (unchecked): NLRP3, HMGB1, IL1B, TLR2, IL1R1, ICAM1, VCAM1, MYD88, IRAK1, IRAK4, TRAF6, CDH5

Caption: a The secretion of mature forms of IL-1β, IL-18, and HMGB1 is the result of activation of NLRP3 inflammasome. These mediators possess properties of pro-inflammatory activation. Therefore, NLRP3 inflammasome can induce a potent inflammatory response, oxidative stress, and pro-inflammatory cell death called pyroptosis. b Inflammation and oxidative stress can induce endothelium DNA damage, activate NF-κB signaling pathway, increase P53/P21/P16 transcription, and inhibit autophagy, which may promote the process of endothelial cell senescence. Senescent cells can secrete senescence-associated secretory phenotype (SASP), including pro-inflammatory mediators, which may promote endothelial dysfunction and eventually lead to vascular sclerosis. c IL-1β binding to its cell surface receptor IL-1 receptor 1 (IL-1R1) recruits IL-1 receptor accessory protein (IL-1RacP) to activate intracellular signaling molecules, including myeloid differentiation factor 88 (MyD88), IL-1 receptor-associated kinase 1/4 (IRAK1/4), and TNF receptor-associated factor (TRAF), which then causes NF-κB activation. IL-18 binding to its cell surface receptor IL-18 receptor α chain (IL-18Rα) recruits IL-18 receptor β chain (IL-18Rβ) to activate similar intracellular signaling molecules. HMGB1 can also activate the NF-κB signaling pathway, which is downstream of toll-like receptor (TLR)2/4 activation. The activation of NF-κB signaling pathway increases the secretion of pro-inflammatory mediators such as cytokines and chemokines to mediate the adhesion of leukocyte and promote leukocyte extravasation. Additionally, the binding of HMGB1 to the RAGE receptor leads to the activation of downstream p38 MAP kinase, resulting in phosphorylation of the actin-binding protein Hsp27 and caldesmon, which causes actin stress fibers to form, cytoskeletal remodeling, and endothelial contraction. All of these reactions increase endothelial permeability by altering cell contractility and disrupting intercellular connections.
Paper: NLRP3 inflammasome in endothelial dysfunction. Baochen Bai, et al. Cell Death Dis. 2020 Sep;11(9):776. PMC7501262, F4
Pathway figure: NLRP3 inflammasome in endothelial dysfunction
